# Flurbiprofen Action Pathway (SMP0000697, PW000674)

Organism: Homo sapiens
Category: Metabolite Pathway / Drug Action

## Summary
Flurbiprofen (also named Ansaid or Froben) is a nonsteroidal anti-inflammatory drugs. It is used for treatment of moderate pain. Flurbiprofen can block prostaglandin synthesis by the action of inhibition of prostaglandin G/H synthase 1 and 2. Prostaglandin G/H synthase 1 and 2 catalyze the arachidonic acid to prostaglandin G2, and also catalyze prostaglandin G2 to prostaglandin H2 in the metabolism pathway. Decreased prostaglandin synthesis in many animal model's cell is caused by presence of flurbiprofen.

## Steps
1. PC(14:0/20:4(5Z,8Z,11Z,14Z)) + Water <=> LysoPC(14:0/0:0) + Arachidonic acid; catalyst: Cytosolic phospholipase A2 beta (PLA2G4B); EC 3.1.1.4; in Cytoplasm
2. Arachidonic acid + Oxygen + NADPH => Water + NADP + 20-Hydroxyeicosatetraenoic acid; catalyst: Leukotriene-B(4) omega-hydroxylase 2 (CYP4F3); in Endoplasmic Reticulum
3. Oxygen + Arachidonic acid => 12(S)-HPETE; catalyst: Arachidonate 12-lipoxygenase, 12S-type (ALOX12); in Cytoplasm
4. 12(S)-HPETE => 12(S)-HETE; spontaneous; in Endoplasmic Reticulum
5. 12(S)-HPETE => 12-KETE; spontaneous; in Endoplasmic Reticulum
6. Oxygen + Arachidonic acid => 15(S)-HPETE; catalyst: Arachidonate 15-lipoxygenase (ALOX15); in Cytoplasm
7. 15(S)-HPETE => 5,6-Epoxytetraene; spontaneous; in Endoplasmic Reticulum
8. 5,6-Epoxytetraene => Leukotriene A4; spontaneous; in Endoplasmic Reticulum
9. Water + Leukotriene A4 => Leukotriene B4; catalyst: Leukotriene A-4 hydrolase (LTA4H); EC 3.3.2.6; in Cytoplasm
10. Oxygen + NADPH + Leukotriene B4 => Water + 20-Hydroxy-leukotriene B4 + NADP; catalyst: Leukotriene-B(4) omega-hydroxylase 1 (CYP4F2); in Endoplasmic Reticulum Membrane
11. 20-Hydroxy-leukotriene B4 => 20-Carboxy-leukotriene B4; spontaneous; in Endoplasmic Reticulum
12. Leukotriene B4 => 12-Keto-leukotriene B4; spontaneous; in Endoplasmic Reticulum Membrane
13. Leukotriene A4 + Glutathione => Leukotriene C4; catalyst: Leukotriene C4 synthase (LTC4S); EC 4.4.1.20; in Endoplasmic Reticulum Membrane
14. Water + Leukotriene C4 => Leukotriene D4 + L-Glutamic acid; catalyst: Gamma-glutamyltranspeptidase 1 (GGT1); in Cytoplasm
15. 15(S)-HPETE + 2 Glutathione => Water + Oxidized glutathione + 15(S)-HETE; catalyst: Glutathione peroxidase 1 (GPX1); EC 1.11.1.9; in Cytoplasm
16. 15(S)-HPETE + Oxygen => Water + 15H-11,12-EETA; catalyst: Cytochrome P450 2C8 (CYP2C8); EC 1.14.14.1; in Endoplasmic Reticulum Membrane
17. Oxygen + 15H-11,12-EETA => Water + 11,12,15-THETA; catalyst: Cytochrome P450 2C8 (CYP2C8); EC 1.14.14.1; in Endoplasmic Reticulum Membrane
18. 15(S)-HPETE + Oxygen => Water + 11H-14,15-EETA; catalyst: Cytochrome P450 2C8 (CYP2C8); EC 1.14.14.1; in Endoplasmic Reticulum Membrane
19. Oxygen + 11H-14,15-EETA => Water + 11,14,15-THETA; catalyst: Cytochrome P450 2C8 (CYP2C8); EC 1.14.14.1; in Endoplasmic Reticulum Membrane
20. Oxygen + Arachidonic acid => 8(S)-HPETE; catalyst: Arachidonate 15-lipoxygenase B (ALOX15B); in Cytoplasm
21. 8(S)-HPETE => 8-HETE; spontaneous; in Endoplasmic Reticulum
22. Arachidonic acid + Oxygen => Water + 20-Hydroxyeicosatetraenoic acid; catalyst: Cytochrome P450 4F8 (CYP4F8) in Endoplasmic Reticulum, Cytochrome P450 2U1 (CYP2U1), Cytochrome P450 4A11 (CYP4A11); EC 1.14.15.3; in Endoplasmic Reticulum Membrane
23. Arachidonic acid => 8-Isoprostane; spontaneous; in Endoplasmic Reticulum
24. 8-Isoprostane => 2,3-Dinor-8iso prostaglandin F1α; spontaneous; in Endoplasmic Reticulum
25. 8-Isoprostane => 2,3-Dinor-8iso prostaglandin F2α; spontaneous; in Endoplasmic Reticulum
26. Oxygen + Arachidonic acid => Water + 5,6-Epoxy-8,11,14-eicosatrienoic acid; catalyst: Cytochrome P450 2B6 (CYP2B6); EC 1.14.13.-; in Endoplasmic Reticulum Membrane
27. Water + 5,6-Epoxy-8,11,14-eicosatrienoic acid => 5,6-DHET; catalyst: Epoxide hydratase 2 (EPHX2); in Cytoplasm
28. Oxygen + Arachidonic acid => Water + 8,9-Epoxyeicosatrienoic acid; catalyst: Cytochrome P450 2B6 (CYP2B6); EC 1.14.13.-; in Endoplasmic Reticulum Membrane
29. Water + 8,9-Epoxyeicosatrienoic acid => 8,9-DiHETrE; catalyst: Epoxide hydratase 2 (EPHX2); in Cytoplasm
30. Oxygen + Arachidonic acid => Water + 5-HPETE; catalyst: Arachidonate 5-lipoxygenase (ALOX5); EC 1.13.11.34; in Cytoplasm
31. 5-HPETE + 2 Glutathione => 5-HETE + Water + Oxidized glutathione; catalyst: Glutathione peroxidase 1 (GPX1); EC 1.11.1.9; in Cytoplasm
32. 5-HETE => 5-KETE; spontaneous; in Endoplasmic Reticulum
33. Oxygen + 5-HPETE => Water + Leukotriene A4; catalyst: Arachidonate 5-lipoxygenase (ALOX5); EC 1.13.11.34; in Cytoplasm
34. Oxygen + Arachidonic acid => 19(S)-HETE + Water; catalyst: Cytochrome P450 2U1 (CYP2U1), Cytochrome P450 2J2 (CYP2J2), Cytochrome P450 2E1 (CYP2E1); in Endoplasmic Reticulum Membrane
35. Oxygen + Arachidonic acid => 12(R)-HPETE; catalyst: Arachidonate 12-lipoxygenase, 12R-type (ALOX12B); EC 1.13.11.-; in Endoplasmic Reticulum Membrane
36. 12(R)-HPETE => 12(R)-HETE; spontaneous; in Endoplasmic Reticulum
37. Oxygen + Arachidonic acid => Water + 11,12-Epoxyeicosatrienoic acid; catalyst: Cytochrome P450 2B6 (CYP2B6); EC 1.14.13.-; in Endoplasmic Reticulum Membrane
38. 11,12-Epoxyeicosatrienoic acid + Water => 11,12-DiHETrE; catalyst: Epoxide hydratase 2 (EPHX2); in Cytoplasm
39. Oxygen + Arachidonic acid => Water + 16(R)-HETE; catalyst: Cytochrome P450 2C8 (CYP2C8); EC 1.14.14.1; in Endoplasmic Reticulum Membrane
40. Oxygen + Arachidonic acid => Water + 14,15-Epoxy-5,8,11-eicosatrienoic acid; catalyst: Cytochrome P450 2B6 (CYP2B6); EC 1.14.13.-; in Endoplasmic Reticulum Membrane
41. 14,15-Epoxy-5,8,11-eicosatrienoic acid + Water => 14,15-DiHETrE; catalyst: Epoxide hydratase 2 (EPHX2); in Cytoplasm
42. 2 Oxygen + Arachidonic acid => Prostaglandin G2; catalyst: Prostaglandin G/H synthase 2 (PTGS2), Prostaglandin G/H synthase 1 (PTGS1); EC 1.14.99.1; in Endoplasmic Reticulum Membrane
43. Prostaglandin G2 => Water + Prostaglandin H2; catalyst: Prostaglandin G/H synthase 2 (PTGS2), Prostaglandin G/H synthase 1 (PTGS1); EC 1.14.99.1; in Endoplasmic Reticulum Membrane
44. Prostaglandin H2 => Thromboxane A2; catalyst: Thromboxane-A synthase (TBXAS1); EC 5.3.99.5; in Endoplasmic Reticulum Membrane
45. Thromboxane A2 => Thromboxane B2; spontaneous; in Endoplasmic Reticulum
46. Thromboxane B2 => 11-Dehydro-thromboxane B2; spontaneous; in Endoplasmic Reticulum
47. Prostaglandin H2 => Prostaglandin I2; catalyst: Prostacyclin synthase (PTGIS); EC 5.3.99.4; in Endoplasmic Reticulum Membrane
48. Prostaglandin I2 => 6-Keto-prostaglandin F1a; spontaneous; in Endoplasmic Reticulum
49. 6-Keto-prostaglandin F1a => 6-Ketoprostaglandin E1; spontaneous; in Endoplasmic Reticulum
50. Prostaglandin H2 => Prostaglandin E2; catalyst: Prostaglandin E synthase (PTGES); EC 5.3.99.3; in Endoplasmic Reticulum Membrane
51. Prostaglandin E2 + NADPH => Prostaglandin F2a + NADP; catalyst: Carbonyl reductase [NADPH] 1 (CBR1); in Cytoplasm
52. Prostaglandin E2 => Prostaglandin A2; spontaneous; in Endoplasmic Reticulum
53. Prostaglandin A2 => Prostaglandin-c2; spontaneous; in Endoplasmic Reticulum
54. Prostaglandin-c2 => Prostaglandin B2; spontaneous; in Endoplasmic Reticulum
55. Prostaglandin H2 => Prostaglandin D2; catalyst: Prostaglandin-H2 D-isomerase (PTGDS); EC 5.3.99.2; in Cytoplasm
56. Prostaglandin D2 => Prostaglandin J2; spontaneous; in Endoplasmic Reticulum
57. Prostaglandin J2 => δ-12-Prostaglandin J2; spontaneous; in Endoplasmic Reticulum
58. δ-12-Prostaglandin J2 => 15-Deoxy-d-12,14-PGJ2; spontaneous; in Endoplasmic Reticulum
59. Prostaglandin D2 + NADPH => 11-Epi-PGF2a + NADP; catalyst: Aldo-keto reductase family 1 member C3 (AKR1C3); in Cytoplasm
60. Prostaglandin H2 => Prostaglandin F2a; catalyst: Prostamide/prostaglandin F synthase (PRXL2B); EC 1.11.1.20; in Cytoplasm

## Regulation
Inhibition (-): Flurbiprofen [Cytosol]; Flurbiprofen inhibition of Prostaglandin G/H synthase 1; Prostaglandin G/H synthase 1 (PTGS1) [Endoplasmic Reticulum]
Inhibition (-): Prostaglandin G/H synthase 2 (PTGS2) [Endoplasmic Reticulum]; Flurbiprofen [Cytosol]; Flurbiprofen inhibition of Prostaglandin G/H synthase 2

## Linked pathways
Flurbiprofen inhibition of Prostaglandin G/H synthase 2; Flurbiprofen inhibition of Prostaglandin G/H synthase 1

## Proteins
Cytochrome P450 4A11 (CYP4A11, Q02928); Aldo-keto reductase family 1 member C3 (AKR1C3, P42330); Leukotriene C4 synthase (LTC4S, Q16873); Glutathione peroxidase 1 (GPX1, P07203); Cytochrome P450 2U1 (CYP2U1, Q7Z449); Cytochrome P450 2E1 (CYP2E1, P05181); Cytochrome P450 2B6 (CYP2B6, P20813); Cytochrome P450 4F8 (CYP4F8, P98187); Cytochrome P450 2J2 (CYP2J2, P51589); Cytochrome P450 2C8 (CYP2C8, P10632); Prostaglandin-H2 D-isomerase (PTGDS, P41222); Thromboxane-A synthase (TBXAS1, P24557); Prostaglandin E synthase (PTGES, O14684); Carbonyl reductase [NADPH] 1 (CBR1, P16152); Cytosolic phospholipase A2 beta (PLA2G4B, P0C869); Prostacyclin synthase (PTGIS, Q16647); Bifunctional epoxide hydrolase 2 (EPHX2, P34913); Gamma-glutamyltranspeptidase 1 (GGT1, P19440); Leukotriene-B(4) omega-hydroxylase 2 (CYP4F3, Q08477); Leukotriene-B(4) omega-hydroxylase 1 (CYP4F2, P78329); Leukotriene A-4 hydrolase (LTA4H, P09960); Prostamide/prostaglandin F synthase (PRXL2B, Q8TBF2); Arachidonate 15-lipoxygenase (ALOX15, P16050); Arachidonate 12-lipoxygenase, 12S-type (ALOX12, P18054); Arachidonate 15-lipoxygenase B (ALOX15B, O15296); Prostaglandin G/H synthase 1 (PTGS1, P23219); Prostaglandin G/H synthase 2 (PTGS2, P35354); Arachidonate 5-lipoxygenase (ALOX5, P09917); Arachidonate 12-lipoxygenase, 12R-type (ALOX12B, O75342)

## Metabolites
11,12,15-THETA; 11,12-DiHETrE; 11,12-Epoxyeicosatrienoic acid; 11,14,15-THETA; 11-Dehydro-thromboxane B2; 11-Epi-PGF2a; 11H-14,15-EETA; 12(R)-HETE; 12(R)-HPETE; 12(S)-HETE; 12(S)-HPETE; 12-KETE; 12-Keto-leukotriene B4; 14,15-DiHETrE; 14,15-Epoxy-5,8,11-eicosatrienoic acid; 15(S)-HETE; 15(S)-HPETE; 15-Deoxy-d-12,14-PGJ2; 15H-11,12-EETA; 16(R)-HETE; 19(S)-HETE; 2,3-Dinor-8iso prostaglandin F1α; 2,3-Dinor-8iso prostaglandin F2α; 20-Carboxy-leukotriene B4; 20-Hydroxy-leukotriene B4; 20-Hydroxyeicosatetraenoic acid; 5,6-DHET; 5,6-Epoxy-8,11,14-eicosatrienoic acid; 5,6-Epoxytetraene; 5-HETE; 5-HPETE; 5-KETE; 6-Keto-prostaglandin F1a; 6-Ketoprostaglandin E1; 8(S)-HPETE; 8,9-DiHETrE; 8,9-Epoxyeicosatrienoic acid; 8-HETE; 8-Isoprostane; Arachidonic acid; Flurbiprofen; Glutathione; L-Glutamic acid; Leukotriene A4; Leukotriene B4; Leukotriene C4; Leukotriene D4; LysoPC(14:0/0:0); NADP; NADPH; Oxidized glutathione; Oxygen; PC(14:0/20:4(5Z,8Z,11Z,14Z)); Prostaglandin A2; Prostaglandin B2; Prostaglandin D2; Prostaglandin E2; Prostaglandin F2a; Prostaglandin G2; Prostaglandin H2; Prostaglandin I2; Prostaglandin J2; Prostaglandin-c2; Thromboxane A2; Thromboxane B2; Water; δ-12-Prostaglandin J2

## References
PMID 6112777, PMID 2512924, PMID 1907252, PMID 1734857, PMID 8181472, PMID 8473346, PMID 1380156, PMID 10492403, PMID 10860554, PMID 10833273, PMID 3654641, PMID 2821541, PMID 7628486, PMID 8052639, PMID 7937884, PMID 8626689, PMID 2904146, PMID 2907498, PMID 2563599, PMID 10220143, PMID 12496980, PMID 3658677, PMID 8185632, PMID 11281454